Hypothetical model proposed to explain RASSF1C action in breast cancer cells: we hypothesize that RASSF1C activates the Ras-Raf-ERK1/2 pathway leading to up-regulation of the CXCR4
Ras-association domain family 1C protein promotes breast cancer cell migration and attenuates apoptosis. Mark E Reeves, et al. BMC Cancer. 2010;10:562-562. PMC2965177, F7

A hypothetical model proposed to explain RASSF1C action in breast cancer cells: we hypothesize that RASSF1C activates the Ras-Raf-ERK1/2 pathway leading to up-regulation of the CXCR4. Breast cancer cells expressing high number of CXCR4 receptor are attracted to migrate to secondary tissue sites where a cognate ligand (CXCL12) is expressed at higher levels (e.g., bone, liver, and lung).

Text mining of the figure suggests these Homo sapiens genes: ARAF, MAPK3, RAF1, BRAF, MAPK1, KRAS, CXCL12, CXCR4, NRAS, HRAS
